Pathway figure: Critical Enzymes Involved in Endocannabinoid Metabolism
Paper: Critical Enzymes Involved in Endocannabinoid Metabolism. Balapal S. Basavarajappa. Protein Pept Lett. ;14(3):237-246. PMC1939815, F2

Caption: Anandamide can be internalized by neurons through an as yet unidentified transport mechanism, “the endocannabinoid transporter (AMT)”. Once inside neurons, AEA is rapidly cleaved by the hydrolytic enzyme fatty acid amide hydrolase (FAAH) to give arachidonic acid (AA) and ethanolamine (EA). Alternatively, different lipoxygenases (LOXs) and cyclooxygenase-2 (COX-2) can metabolize AEA, generating hydroxyl derivatives of AEA (HAEAs) and prostaglandins-ethanolamides (PG-EAs), respectively. On the other hand, in FAAH (−/−) mice, AEA is converted into o-phosphorylcholine (o-PC)-AEA by an unidentified biosynthetic pathway and o-PC-AEA can in turn be catabolized to AA by a choline-specific phosphodiesterase (NPP6). AMT, anandamide membrane transporter.
